Candidate Homo sapiens genes, from OCR of the figure and alias matching: ADO, APP, NDP, SAMD9L

Caption: Coenzyme B12 biosynthesis in serovar Typhimurium. Shown are the intermediates, substrates, and enzymes of the pathway. α-DAD, alpha-5,6-dimethylbenzimidazole adenine dinucleotide; Nm, nicotinamide; α-RP, alpharibazole-5′-phosphate; AdoCbl-P, adenosylcobalamin phosphate; CobA, ATP:Co(I)rrinoid adenosyltransferase; CbiB, putative AdoCbi-P synthetase; CobD, l-Thr O-3-phosphate decarboxylase; CobT, NaMN:5,6-dimethylbenzimidazole phosphoribosyltransferase; CobU, AdoCbi kinase and guanylyltransferase; CobS, cobalamin phosphate synthase; CobC, cobalamin-phosphate phosphatase; YcfN, thiamine kinase (AdoCbi kinase); CobY, nucleotidyltransferase from M. mazei. The box represents the corrinoid transport system (BtuBFCD). AdoCbyP (in brackets) is a proposed intermediate.
Paper: The CbiB Protein of Salmonella enterica Is an Integral Membrane Protein Involved in the Last Step of the De Novo Corrin Ring Biosynthetic Pathway . Carmen L. Zayas, et al. J Bacteriol. 2007 Nov;189(21):7697-7708. PMC2168724, F1
Pathway figure: Coenzyme B12 biosynthesis in serovar Typhimurium
